vancomycin resistance II

Organisms with evidence: Enterococcus gallinarum, Enterococcus faecium, Escherichia coli str. K-12 substr. MG1655, Arabidopsis thaliana, Hordeum vulgare, Pseudomonas putida KT2440, Homo sapiens, Oryza sativa, Enterococcus faecalis, Enterococcus casseliflavus
Source: MetaCyc
The source copy stores no step order; order and directions below are inferred from shared metabolites.

Identifier: PWY-6455
Synonyms: D-ala-D-serine biosynthesis
Pathway class: Cell Wall Biosynthesis; Vancomycin Resistance
Expected taxonomic range: Bacteria
Key reactions: D-alanine--D-serine ligase

Reactions in order:
1. D-alanyl-D-alanine + H2O => 2 D-alanine (EC 3.4.13.22; 3.4.13.22-RXN)
   enzyme: D,D-dipeptidase [Enterococcus gallinarum], encoded by vanXY (EGM181_06555); located in cytosol
   enzyme: D-alanyl-D-alanine dipeptidase [Enterococcus faecium], encoded by vanX (Q06241); cofactors: Zn2+; activated by vancomycin
   enzyme: D-alanyl-D-alanine dipeptidase [Escherichia coli], encoded by ddpX (b1488); located in cytosol, periplasm (sensu Gram-negative Bacteria)
2. L-serine <=> D-serine (EC 5.1.1.10, 5.1.1.18; 5.1.1.18-RXN)
   enzyme: serine racemase [Arabidopsis thaliana], encoded by sr (At4g11640)
   enzyme: serine racemase [Hordeum vulgare], encoded by sr (A5HUN0)
   enzyme: serine racemase [Pseudomonas putida], encoded by alr (PP_3722); cofactors: pyridoxal 5'-phosphate; located in periplasm (sensu Gram-negative Bacteria)
   enzyme: serine racemase, gene not recorded
   enzyme: serine racemase [Homo sapiens], encoded by SRR (Q9GZT4)
   enzyme: serine racemase [Enterococcus gallinarum], encoded by vanT (Q9X3P3); cofactors: pyridoxal 5'-phosphate; inhibited by D-cycloserine (competitive)
   enzyme: serine racemase [Oryza sativa], encoded by SerR
3. D-alanine + D-serine + ATP => H+ + D-alanyl-D-serine + phosphate + ADP (EC 6.3.2.35; RXN-11299)
   enzyme: D-Alanine--D-Serine ligase [Enterococcus faecalis], encoded by vanG (Q6WRY5); activated by vancomycin
   enzyme: D-alanine--D-serine ligase [Enterococcus casseliflavus], encoded by vanC4 (B6CBL8)
   enzyme: D-alanine--D-serine ligase [Enterococcus faecalis], encoded by vanE (Q93A46); activated by vancomycin
   enzyme: D-alanine--D-serine ligase [Enterococcus casseliflavus], encoded by vanC2/3 (P7I34_04740); inhibited by D-cycloserine
   enzyme: D-alanine--D-serine ligase [Enterococcus gallinarum], encoded by vanC1 (P29753)
   follows step 1

Genes (13): vanXY, vanX, ddpX, sr, alr, SRR, vanT, SerR, vanG, vanC4, vanE, vanC2/3, vanC1
